MNXR135119: 1,4-alpha-D-Glucan:orthophosphate alpha-D-glucosyltransferase

Reaction: alpha-D-glucose 1-phosphate = phosphate
Not balanced or not checked.
EC numbers: 2.4.1.1 (glycogen phosphorylase); 2.4.1.139 (maltose synthase); 2.4.1.30 (1,3-beta-oligoglucan phosphorylase); 2.4.1.333 (1,2-beta-oligoglucan phosphorylase); 2.4.1.97 (1,3-beta-D-glucan phosphorylase)

The same reaction in each source database:
- ModelSEED rxn06049 (1,4-alpha-D-Glucan:orthophosphate alpha-D-glucosyltransferase; (1->4)-alpha-D-glucan:phosphate alpha-D-glucosyltransferase; 1,3-beta-D-Oligoglucan:orthophosphate alpha-D-glucosyltransferase; 1,4-alpha-D-glucan:phosphate alpha-D-glucosyltransferase; 1,4-alpha-glucan phosphorylase; 1,4-beta-D-Oligo-D-glucan:orthophosphate alpha-D-glucosyltransferase; R01821; alpha-glucan phosphorylase; amylopectin phosphorylase; amylophosphorylase; glucan phosphorylase; glucosan phosphorylase; glycogen phosphorylase; granulose phosphorylase; maltodextrin phosphorylase; muscle phosphorylase; muscle phosphorylase a and b; myophosphorylase; phosphorylase; polyphosphorylase; potato phosphorylase; starch phosphorylase): Phosphate = Glucose-1-phosphate
- ModelSEED rxn07026 (alpha-D-glucose-1-phosphate:alpha-D-glucose-1-phosphate; 4-alpha-D-glucosyltransferase): 2 Glucose-1-phosphate = 2 Phosphate
- ModelSEED rxn22861 (amylophosphorylase; (1->4)-alpha-D-glucan:phosphate alpha-D-glucosyltransferase; 1,3-beta-D-Oligoglucan:orthophosphate alpha-D-glucosyltransferase; 1,4-alpha-D-Glucan:orthophosphate alpha-D-glucosyltransferase; 1,4-alpha-D-glucan:phosphate alpha-D-glucosyltransferase; 1,4-alpha-glucan phosphorylase; 1,4-beta-D-Oligo-D-glucan:orthophosphate alpha-D-glucosyltransferase; RXN0-5184.d; alpha-glucan phosphorylase; amylopectin phosphorylase; glucan phosphorylase; glucosan phosphorylase; glycogen phosphorylase; granulose phosphorylase; maltodextrin phosphorylase; muscle phosphorylase; muscle phosphorylase a and b; myophosphorylase; phosphorylase; polyphosphorylase; potato phosphorylase; starch phosphorylase): Phosphate = Glucose-1-phosphate
